# A0A494BBH5
Organism: Mus musculus

Receptors in cell-cell communication lists:
Ptpra (Receptor-type tyrosine-protein phosphatase alpha): listed by OmniPath ligrecextra; PMID 32196115